Betaine
Canis lupus familiaris, Comparative Toxicogenomics Database, MeSH D001622

Effects on cell and tissue processes:
- [Polychlorinated Biphenyls affects amino-acid betaine biosynthetic process] which results in decreased abundance of Betaine, in Brain (PMID 31195005)
